Reactions and enzymes of one metabolic pathway
1. ADP + sulfate = phosphate + adenylyl sulfate
   enzyme: sulfate adenylyltransferase (ADP) (EC 2.7.7.5) [Saccharomyces cerevisiae S288C APA1, APA2; Arabidopsis thaliana HINT4]
   note: natural substrates
   ids: KEGG R00530; MetaCyc SULFATE-ADENYLYLTRANSFERASE-ADP-RXN; BRENDA BR47891
2. reduced AprM electron-transfer protein + menaquinone = oxidized AprM electron-transfer protein + menaquinol
   enzyme: no enzyme assigned
   note: natural substrates, generic, protein
   ids: MetaCyc RXN-23217
3. sulfite + AMP + oxidized AprM electron-transfer protein + H+ = adenosine 5'-phosphosulfate + reduced AprM electron-transfer protein
   enzyme: adenylyl-sulfate reductase (EC 1.8.99.2)
   note: natural substrates, generic, protein
   ids: MetaCyc RXN-23218
Gene names in square brackets are Swiss-Prot proteins with that EC number.

Pathway: sulfite oxidation II (MetaCyc pathway; reactions matched in BKMS-react)